MNXR112231: alpha-mannosidase

Reaction: G00971 (MNXM1106788) + D-mannose (MNXM1364107) = G00595 (MNXM13382) + H2O (WATER)
Not balanced or not checked.
Compounds:
- G00971 (MNXM1106788; keggG:G00971)
- D-mannose (MNXM1364107; chebi:4208), C6H12O6, charge 0, SMILES OC[C@H]1OC(O)[C@@H](O)[C@@H](O)[C@@H]1O
- G00595 (MNXM13382; keggG:G00595)
- H2O (WATER; mnx:WATER), H2O, charge 0, SMILES [H]O[H]
EC numbers: 3.2.1.24 (alpha-mannosidase)

The same reaction in each source database:
- KEGG R08718: G00595 + H2O <=> G00971 + D-Mannose
